MNXR147775: steroid 11beta-monooxygenase

Reaction: an 11beta-hydroxysteroid + 2 an oxidized adrenodoxin + H2O = O2 + a steroid + 2 a reduced  adrenodoxin
Not balanced or not checked.
Compounds:
- an 11beta-hydroxysteroid (MNXM10699; chebi:35346), C19H31O*, charge 0, SMILES [*]C1CCC2C3CCC4CCCCC4(C)C3[C@@H](O)CC12C
- an oxidized adrenodoxin (MNXM1195; metacycM:Oxidized-adrenal-ferredoxins), Fe2S2*8, charge 2, SMILES [*][*][Fe+3]1([*][*])[S-2][Fe+3]([*][*])([*][*])[S-2]1
- H2O (WATER; mnx:WATER), H2O, charge 0, SMILES [H]O[H]
- O2 (MNXM735438; chebi:15379), O2, charge 0, SMILES O=O
- a steroid (MNXM739430; chebi:35341), C19H31*, charge 0, SMILES [*]C1CCC2C3CCC4CCCCC4(C)C3CCC12C
- a reduced  adrenodoxin (MNXM804; metacycM:Reduced-adrenal-ferredoxins), Fe2S2*8, charge 1, SMILES [*][*][Fe+2]1([*][*])[S-2][Fe+3]([*][*])([*][*])[S-2]1
EC numbers: 1.14.15.4 (steroid 11beta-monooxygenase)

The same reaction in each source database:
- MetaCyc STEROID-11-BETA-MONOOXYGENASE-RXN: a steroid + 2 a reduced  adrenodoxin + dioxygen + 2 H+ => an 11-beta-hydroxysteroid + 2 an oxidized adrenodoxin + H2O
- ModelSEED rxn41771: O2 + 2 H+ + 2 Reduced-adrenal-ferredoxins + Steroids = H2O + 11-Beta-Hydroxysteroids1 + 2 Oxidized-adrenal-ferredoxins
